Regulator: dopamine
Type: small molecule
Organism: Homo sapiens
Identifier: CHEBI:18243

Targets:
- dopamine (small molecule) up-regulates the activity of DRD1 by chemical activation. PMID 31160049
- dopamine (small molecule) up-regulates the activity of DRD2 by chemical activation. PMID 8301582, PMID 31160049, PMID 1975644
- dopamine (small molecule) up-regulates the activity of DRD3 by chemical activation. PMID 31160049, PMID 1975644, PMID 8301582
- dopamine (small molecule) up-regulates the activity of DRD4 by chemical activation. PMID 31160049
- dopamine (small molecule) up-regulates the activity of DRD5 by chemical activation. PMID 31160049
- dopamine (small molecule) up-regulates the quantity of 3,4-dihydroxyphenylacetaldehyde (small molecule) as its precursor. NBK536726
- dopamine (small molecule) up-regulates the quantity of 3-methoxytyramine (small molecule) as its precursor. NBK536726
- dopamine (small molecule) up-regulates the quantity of noradrenaline (small molecule) as its precursor. PMID 7961964